MNXR200680: reaction in the MetaNetX namespace

Reaction: hydroquinone O-beta-D-glucopyranoside (MNXM1371473) [side 1] + an [HPr protein]-Npi-phospho-L-histidine (MNXM162243) [side 2] = an [HPr]-L-histidine (MNXM162244) [side 2] + arbutin 6-phosphate (MNXM2806) [side 2]
Mass and charge balanced. Transport between compartments.
Compounds:
- hydroquinone O-beta-D-glucopyranoside (MNXM1371473; chebi:18305), C12H16O7, charge 0, SMILES OC[C@H]1O[C@@H](OC2=CC=C(O)C=C2)[C@H](O)[C@@H](O)[C@@H]1O
- an [HPr protein]-Npi-phospho-L-histidine (MNXM162243; metacycM:Hpr-pi-phospho-L-histidines), C6H6N3O4P*2, charge -2, SMILES [*]N[C@@H](CC1=CN=CN1P(=O)([O-])[O-])C([*])=O
- an [HPr]-L-histidine (MNXM162244; metacycM:Hpr-Histidine), C6H7N3O*2, charge 0, SMILES [*]N[C@@H](CC1=CNC=N1)C([*])=O
- arbutin 6-phosphate (MNXM2806; chebi:60929), C12H15O10P, charge -2, SMILES O=P([O-])([O-])OC[C@H]1O[C@@H](OC2=CC=C(O)C=C2)[C@H](O)[C@@H](O)[C@@H]1O
EC numbers: 2.7.1

The same reaction in each source database:
- MetaCyc TRANS-RXN-1531: arbutin [outside] + an [HPr protein]-Npi-phospho-L-histidine [inside] => arbutin 6-phosphate [inside] + an [HPr]-L-histidine [inside]
